RPS6KA6 (Homo sapiens): relations recorded in HumanCyc
The pairs below are inferred automatically from reactions and complexes. Any citations are for those, not for the pair itself.

RPS6KA6 catalyses a step that follows the step catalysed by OGA [PMID 11788610].